Operon: agp
Organism: Escherichia coli K-12 MG1655
Source: RegulonDB 14.5
Location: 1065585-1066826, forward strand
Promoter sequences: the transcription start is the capital letter

Genes in order:
1. agp (b1002): glucose-1-phosphatase

Transcription units:
- agp, from promoter agpp, start -26 from agp, sequence acaagccattttgcgaacctgttcccggaaaaaagtcatatttctgtcacactctttagtGattgataacaaaagaggtgc; activated by CRP-cyclic-AMP, ppGpp; ends at a mapped terminator. Weak evidence, PMID 2153660, 2844729.
